MNXR162903: reaction in the MetaNetX namespace

Reaction: Beta hydroxy dodecanoic acid + FAD + acyl carrier protein = Dodecanoyl-[acp] + FADH2 + O2
Not balanced or not checked.
Compounds:
- Beta hydroxy dodecanoic acid (MNXM1092603; biggM:bhdodec)
- FAD (MNXM1364149; chebi:57692), C27H33N9O15P2, charge 0, SMILES CC1=CC2=C(C=C1C)N(C[C@H](O)[C@H](O)[C@H](O)COP(=O)(O)OP(=O)(O)OC[C@H]1O[C@@H](N3C=NC4=C3N=CN=C4N)[C@H](O)[C@@H]1O)C1=NC(=O)NC(=O)C1=N2
- acyl carrier protein (named as in the source reaction)
- Dodecanoyl-[acp] (MNXM1092908; biggM:dodecacp)
- FADH2 (MNXM1105762; chebi:58307), C27H33N9O15P2, charge -2, SMILES CC1=CC2=C(C=C1C)N(C[C@H](O)[C@H](O)[C@H](O)COP(=O)([O-])OP(=O)([O-])OC[C@H]1O[C@@H](N3C=NC4=C3N=CN=C4N)[C@H](O)[C@@H]1O)C1=C(N2)C(=O)NC(=O)N1
- O2 (MNXM735438; chebi:15379), O2, charge 0, SMILES O=O

The same reaction in each source database:
- BiGG TAM2: Acyl carrier protein + Flavin adenine dinucleotide oxidized + Beta hydroxy dodecanoic acid = Flavin adenine dinucleotide reduced + O2 O2 + Dodecanoyl-[acp]
